Myom1 (MGI:MGI:1341430)
Organism: Mus musculus
Type: Gene Ontology causal activity model

Annotated activities:
- Myom1 acts causally upstream of or within muscle contraction [PMID 8618961]
- Myom1 has structural constituent of cytoskeleton [PMID 8618961]
Other statements:
- Myom1 (located in M band (part of cell of skeletal muscle; part of soleus)) [PMID 18177667]
- Myom1 (located in M band (part of striated muscle tissue)) [PMID 18310078]
- Myom1 (located in M band) [PMID 20368620]
- Myom1 (located in cytoskeleton) [PMID 8618961]
- Myom1 (located in sarcomere (part of heart)) [PMID 16702235]
- Myom1 (located in sarcomere) [PMID 12651156]